The Calcium Transporter A (CaTA) Family (formerly the Testis-Enhanced Gene Transfer (TEGT) Family) (TC 1.A.14)
============================================================

Transporter Classification Database family. Class 1: Channels/Pores; subclass 1.A: α-Type Channels. 35 transport systems.

1.A.14.1.1  The Bax Inhibitor-1, BI-1 of 311 aas (or 237 aas; P55061) and 6 TMSs; it is also called the testis-enhanced gene transcript (TEGT) protein or the transmembrane BAX inhibitor motif-containing protein 6 (TMBIM6). It forms an ER, pH-sensitive, cation-selective, Ca2+-permeable leak channel (Bultynck et al., 2011; Chang et al. 2014). Residues that contribute to the ion-conducting pore and affect apoptosis, cell adhesion and migration independently have been identified (Carrara et al. 2015). The TMBIM6 calcium leak channel activity negatively regulates autophagy and autophagosome formation, influencing cardovascular traits (Swain et al. 2020). It enhances autophagy through regulation of lysosomal calcium (Kim et al. 2020). A TMBIM6 deficiency enhances susceptibility to ER stress due to inhibition of the ER stress sensor IRE1alpha. Its overexpression improves glucose metabolism, and knockout mice develop obesity (Philippaert et al. 2020). TMBIM6 knockout mice feature high glucose-stimulated insulin secretion in vivo. This coincides with profound changes in glucose-mediated Ca2+ regulation in isolated pancreatic beta cells and increases levels of IRE1alpha levels. TMBIM6-mediated metabolic alterations are mainly caused by its role as a Ca2+ release channel in the ER. Thus, TMBIM6(-/-) leads to obesity and hepatic steatosis by blocking Ca2+ transport (Philippaert et al. 2020). The mammalian Transmembrane BAX Inhibitor Motif (TMBIM) protein family in humans consists of six evolutionarily conserved hydrophobic proteins that affect programmed cell death and the regulation of intracellular calcium levels (Zhang et al. 2021). There are seven TMBIM family members in Drosophila melanogaster. Tmbim5 and 6 are essential for fly development and survival but affect cell survival through different mechanisms (Zhang et al. 2021). It prevents VDAC1 multimerization and improves mitochondrial quality control to reduce sepsis-related myocardial injury (Zhou et al. 2023).
  Example: BI-1 or TEGT of Homo sapiens (P55061) [Animals]
  Protein: TMBIM6 (P55061) - Bax inhibitor 1 - Homo sapiens (Human) - 6 TMS - Membrane / Multi-pass membrane protein
  OMIM: 600748
  PMIDs: 8530040, 14702039, 15489334, 9660918, 18781797
  Pfam: PF01027

1.A.14.1.2  Uncharacterized protein of 304 aas and 7 TMSs.
  Example: UP of Trypanosoma cruzi marinkellei [Euglenozoa]
  Protein: K2MW49 - Uncharacterized protein - Trypanosoma cruzi marinkellei - 7 TMS

1.A.14.1.3  Uncharacterized protein of 238 aas and 7 TMSs
  Example: UP of Babesia microti [Alveolata]
  Protein: I7IHE1 - Chromosome III, complete sequence - Babesia microti strain RI - 6 TMS

1.A.14.1.4  Uncharacterized protein of 317 aas and 7 TMSs
  Example: UP of Emiliania huxleyi [Haptophyceae]
  Protein: R1DIT1 - Uncharacterized protein - Emiliania huxleyi CCMP1516 - 7 TMS

1.A.14.1.5  Growth hormone-inducible membrane protein of 345 aas and 8 putative TMSs
  Example: GH-inducible membrahe protein of Anas platyrhynchos (Mallard) (Anas boschas) [Animals]
  Protein: U3IVC3 - Uncharacterized protein - Anas platyrhynchos (Mallard) - 8 TMS

1.A.14.1.6  Putative Bax inhibitor of 213 aas and 7 TMSs
  Example: Putative Bax inhibitor of Entamoeba histolytica
  Protein: C4M246 - Bax inhibitor, putative - Entamoeba histolytica - 7 TMS

1.A.14.2.1  The YccA protein, an inhibitor of FtsH. May share a similar mechanism of action as BI-1 in regulation apoptsis upon prolonged secretion stress (van Stelten et al., 2009).
  Example: YccA of E. coli (P0AAC6) [Bacteria]
  Protein: yccA (P0AAC6) - Modulator of FtsH protease YccA - Escherichia coli (strain K12) - 7 TMS - Cell inner membrane / Multi-pass membrane protein
  PMIDs: 6376117, 8905232, 9278503, 16738553, 15919996, 9636708, 10357810, 19661432, 19454621
  Pfam: PF01027

1.A.14.2.2  The YbhL (AceP) protein. Possibly a pmf-dependent acetate uptake transporter. [14C]Acetate uptake was inhibited by CCCP as well as cold acetate, serine, α-ketoglutarate, lactate, and succinate (M. Inouye, personal communication).
  Example: YbhL of E. coli (P0AAC4) [Bacteria]
  Substrates: acetate
  Protein: ybhL (P0AAC4) - Inner membrane protein YbhL - Escherichia coli (strain K12) - 7 TMS - Cell inner membrane / Multi-pass membrane protein
  PMIDs: 8905232, 9278503, 16738553, 15919996
  Pfam: PF01027

1.A.14.2.3  The 7 TMS proton-sensitive Ca2+ leak channel, YetJ. The activity and high resolution 3-d structure have been determined (Chang et al. 2014). BsYetJ in lipid nanodiscs is structurally different from those crystallized in detergents. Li et al. 2020 showed that the BsYetJ conformation is pH-sensitive in the apo state (lacking calcium), whereas in a calcium-containing solution, it is stuck in an intermediate state, inert to pH changes. Only when the transmembrane calcium gradient is established can the calcium-release activity of holo-BsYetJ occur and be mediated by pH-dependent conformational changes, suggesting a dual gating mechanism. Conformational substates involved in the process and a key residue, D171, relevant to the gating of calcium were identified. Thus, BsYetJ/TMBIM6 is a pH-dependent, voltage-gated calcium channel (Li et al. 2020). The transmembrane BAX inhibitor-1-containing motif 6 (TMBIM6) protein may modulate apoptosis by regulating calcium homeostasis in the endoplasmic reticulum (ER). Lan et al. 2023 investigated all negatively charged residues in BsYetJ, a bacterial homolog of TMBIM6. They reconstituted BsYetJ in membrane vesicles with a lipid composition similar to that of the ER. The charged residues E49 and R205 work together as a major gate, regulating calcium conductance in these ER-like lipid vesicles. However, these residues become largely inactive when reconstituted in other lipid environments. D195 acts as a minor filter compared to the E49-R205 dyad (Lan et al. 2023).
  Example: YetJ of Bacillus subtilis (O31539) [Firmicutes]
  Substrates: calcium(2+)
  Protein: calJ (O31539) - pH-sensitive calcium channel - Bacillus subtilis (strain 168) - 7 TMS - Cell membrane / Multi-pass membrane protein
  Structures: 4PGR, 4PGS, 4PGU, 4PGV, 4PGW, 4TKQ, 6NQ7, 6NQ8, 6NQ9
  PMIDs: 9384377
  Pfam: PF01027

1.A.14.2.4  Uncharacterized protein, YbhM, of 237 aas and 7 TMSs. The ybhM gene is adjacent to the homologous ybhL gene (TC# 1.A.14.2.2), and another homologous gene is inbetween these two; these two or three genes could function together as a single transporter.
  Example: YbhM of E. coli [Proteobacteria]
  Protein: B7LC70 - Uncharacterized protein - Escherichia coli (strain 55989 / EAEC) - 7 TMS

1.A.14.2.5  Protein of 234 aas and 7 TMSs encoded by a gene between and homologous to YbhL and YbhM. In the Pfam family Bax1-I.
  Example: Bax1-I protein of E. coli [Proteobacteria]
  Protein: B7LC69 - Putative integral membrane protein - Escherichia coli (strain 55989 / EAEC) - 7 TMS

1.A.14.2.6  Uncharacterized protein of 227 aas and 7 TMSs
  Example: UP of Streptococcus sanguinis
  Protein: A3CPR5 - Integral membrane protein, possible receptor, putative - Streptococcus sanguinis (strain SK36) - 7 TMS

1.A.14.2.7  Bax inhibitor-1, BI1/YccA homologue of 245 aas and 7 TMSs in a 1 + 1 + 2 + 2 + 1 TMS arrangement. BrBI is a bacterial cytoprotective protein involved in membrane homeostasis, cell division, and stress resistance in Brucella suis (Zhang et al. 2021).
  Example: BI-1 of Brucella suis
  Protein: B0CIK0 - Uncharacterized protein - Brucella suis (strain ATCC 23445 / NCTC 10510) - 7 TMS - Membrane / Multi-pass membrane protein

1.A.14.3.1  The NMDA receptor glutamate binding chain. Also called Protein lifeguard-1, putative MAPK-activating protein PMO2, and transmembrane BAX inhibitor motif-containing protein 3 (TMBIM3, GRINA, LFG1, NMDARA1). The human orthologue is Q7Z429. Stimulation and block by spermine involve separate binding sites and distinct mechanisms (Jin et al. 2008).
  Example: NMDA receptor glutamate binding chain of Rattus sp. (Q63863) [Animals]
  Substrates: ion
  Protein: Q63863 - NMDA receptor glutamate-binding subunit - Rattus sp - 7 TMS - Cell inner membrane / Multi-pass membrane protein
  PMIDs: 1719427
  Pfam: PF01027

1.A.14.3.2  Glutamate Receptor Gr2
  Example: Gr2 of Capsaspora owczarzaki (E9CCY6) [Ichthosporea]
  Substrates: cation
  Protein: E9CCY6 - Glutamate receptor Gr2 - Capsaspora owczarzaki ATCC 30864 - 7 TMS
  Pfam: PF01027

1.A.14.3.3  Golgi anti-apoptotic protein, GAAP of 237 aas. Forms cation-selective channels; residues that contribute to ion-conduction and affect apoptosis, cell adhesion and migration independently have been identified (Carrara et al. 2015).
  Example: GAAP of Vaccinia virus, VacV (A2VCJ6) [Viruses]
  Substrates: cation
  Protein: A2VCJ6 - Golgi anti-apoptotic protein - Vaccinia virus - 7 TMS
  Pfam: PF01027

1.A.14.3.4  Ionotropic glutamate receptor; N-methyl-D-aspartate-associated protein 1 (glutamate-binding).
  Example: Gr1 of Salmo salar (B5X2N0) [Animals]
  Substrates: ion
  Protein: grina (B5X2N0) - Glutamate receptor-associated protein 1 - Salmo salar (Atlantic salmon) - 7 TMS
  PMIDs: 20433749
  Pfam: PF01027

1.A.14.3.5  The BH3-only protein, Ynl205c (Büttner et al., 2011)
  Example: Ynl305c of Saccharomyces cerevisiae (P48558) [Yeast]
  Protein: BXI1 (P48558) - Bax inhibitor 1 - Saccharomyces cerevisiae (strain ATCC 204508 / S288c) (Baker's yeast) - 7 TMS - Vacuole membrane / Multi-pass membrane protein
  PMIDs: 8553702, 9169873, 17322287, 14562095, 16847258
  Pfam: PF01027

1.A.14.3.6  Protein lifeguard 4 (LFG4), also called Golgi anti-apoptotic protein (GAAP), Protein S1R, CGI-119, Transmembrane BAX inhibitor motif-containing protein 4, (TMBIM4) and Z-protein. Forms cation-selective ion channels. Residues that contribute to the ion-conducting pore and affect apoptosis, cell adhesion and migration independently of each other have been identified (Carrara et al. 2015). It's functions have been reviewed (Carrara et al. 2017). The N-methyl-D-aspartate receptor regulates the circadian clock in megakaryocytic cells and impacts cell proliferation through BMAL1 (Hearn et al. 2023).
  Example: TMBIM4 of Homo sapiens [Animals]
  Substrates: ion, inorganic cation
  Protein: TMBIM4 (Q9HC24) - Protein lifeguard 4 - Homo sapiens (Human) - 7 TMS - Membrane / Multi-pass membrane protein
  PMIDs: 10810093, 10931946, 16303743, 16541075, 15489334, 17319741, 19784873, 19553469
  Pfam: PF01027

1.A.14.3.7  7 TMS integral membrane protein
  Example: Uncharacterized membrane protein of Rhodopirellula baltica [Bacteria]
  Protein: Q7UU92 - Putative uncharacterized protein - Rhodopirellula baltica (strain SH1) - 7 TMS

1.A.14.3.8  Uncharacterized protein of 242 aas and 7 TMSs.
  Example: UP of Synechococcus elongatus (Anacystis nidulans R2)
  Protein: Q31M69 - Uncharacterized protein - Synechococcus elongatus (strain PCC 7942) - 7 TMS

1.A.14.3.9  Lifeguard homologue, CG3814 of 244 aas and 7 TMSs. Knockdown of CG3814/LFG in Ddc-Gal4-expressing neurons diminishes its neuroprotective ability, and results in a shortened lifespan and loss of climbing ability, phenotypes that are improved upon overexpression of the pro-survival Buffy (M'Angale and Staveley 2016).
  Example: CG3814 of Drosophila melanogaster (Fruit fly)
  Substrates: ion
  Protein: Lfg (Q6AWP0) - CG3814, isoform A - Drosophila melanogaster (Fruit fly) - 7 TMS

1.A.14.3.10  The Protein Lifeguard 3 (LFG3, RECS1, Tmbim1) of 311 aas and 7 TMSs. LFG3 is a multivesicular body regulator that protects against non-alcoholic fatty liver by targeting the lysosomal degradation of Tlr4 (Zhao et al. 2017). It also protects against pathological cardiac hypertrophy by promoting the lysosomal degradation of activated TLR4 (Deng et al. 2018). RECS1 is a pH-regulated calcium channel, an activity that is essential to trigger cell death (Pihán et al. 2021).
  Example: LFG3 of Homo sapiens
  Substrates: calcium(2+)
  Protein: TMBIM1 (Q969X1) - Protein lifeguard 3 - Homo sapiens (Human) - 7 TMS - Membrane / Multi-pass membrane protein

1.A.14.3.11  Uncharacterized protein of 638 aas and 7 N-terminal TMSs
  Example: UP of Drosophila eugracilis
  Protein: XP_017086303.1 - PREDICTED: uncharacterized protein LOC108118232 isoform X1 - Drosophila eugracilis - 7 TMS

1.A.14.3.12  Viroporin, pUS21, of 243 aas and 8 TMSs. It modulates calcium ion homeostasis and protects cells against apoptosis (Luganini et al. 2018). pUS21 of human cytomegalovirus (HCMV) constitutes a TMBIM-derived viroporin that may contribute to HCMV's overall strategy to counteract apoptosis of infected cells (Luganini et al. 2023). US21, one of the 10 US12 genes (US12-US21), is a descendant of a captured cellular transmembrane BAX inhibitor motif-containing gene. It encodes a 7 TMS endoplasmic reticulum (ER)-resident viroporin (pUS21) capable of reducing the Ca2+ content of ER stores, which, in turn, protects cells against apoptosis. The US21 protein is a viral regulator of cell migration and adhesion through mechanisms involving its calcium channel activity (Luganini et al. 2023). US21 viroporin of human cytomegalovirus stimulates cell migration and adhesion (Luganini et al. 2023).
  Example: pUS21 of Human cytomegalovirus (strain Merlin) (HHV-5) (Human herpesvirus 5)
  Substrates: calcium(2+)
  Protein: US21 (F5HHT6) - Membrane protein US21 - Human cytomegalovirus (strain Merlin) (HHV-5) (Human herpesvirus 5) - 8 TMS - Host membrane / Multi-pass membrane protein

1.A.14.3.13  Lifeguard 2, LFG2, or the Brz-insensitive-long hypocotyl4 mutant ,BIL4, of 239 aas and 7 TMSs. BIL4 regulates cell elongation and Brassinosteroid (BRs; plant steroid hormones) signaling, in part via the regulation of BRI1 localization (Yamagami et al. 2017).
  Example: BIL4 of Arabidopsis thaliana
  Substrates: brassinosteroid
  Protein: LFG2 (Q9M1V9) - Protein LIFEGUARD 2 - Arabidopsis thaliana (Mouse-ear cress) - 7 TMS - Membrane / Multi-pass membrane protein

1.A.14.3.14  GRINA (Lifguard 1, LFG1, NMDARA1, TMBIM3) has 371 aas and 7 C-terminal TMSs. It is expressed in 218 organ(s) with highest expression in the right hemisphere of the cerebellum. It is involved in ER Ca2+ ion homeostasis and regulates apoptosis. The expression of the pro-apoptotic protein Bax is upregulated, whereas the anti-apoptotic protein Bcl-2 is downregulated in GRINA silenced cells (Xu et al. 2018). Grina/TMBIM3 modulates NMDA receptors and voltage-gated CaV2.2 Ca2+ channels (TC# 1.A.1.11.9) in a G-protein-like manner (Mallmann et al. 2019). GRINA encodes the ionotropic glutamate receptor TMBIM3 (transmembrane BAX inhibitor 1 motif-containing protein family member 3), which regulates cell survival (Rice et al. 2019).
  Example: GRINA of Homo sapiens
  Substrates: calcium ion, cation
  Protein: GRINA (Q7Z429) - Protein lifeguard 1 - Homo sapiens (Human) - 7 TMS - Membrane / Multi-pass membrane protein

1.A.14.3.15  Tmbim3a or Grinaa of 363 aas and 7 C-terminal TMSs. A deficiency in Tmbim3a/Grinaa initiates cold-induced ER stress and cell death by activating an intrinsic apoptotic pathway in zebrafish (Chen et al. 2019).
  Example: Grinaa of Danio rerio (Zebrafish) (Brachydanio rerio)
  Protein: grinaa (Q1ECY6) - Zgc:136572 - Danio rerio (Zebrafish) - 7 TMS

1.A.14.3.16  Protein lifeguard-2 (LFG, LFG2, NMP2, NMP35, TMBIM2), Fas-apoptotic inhibitory molecule 2 (FAIM2) is of 316 aas with 7 TMSs. It is an antiapoptotic protein which protects cells uniquely from Fas-induced apoptosis and regulates Fas-mediated apoptosis in neurons by interfering with caspase-8 activation (Somia et al. 1999; Fernández et al. 2007). It is a member of the transmembrane BAX inhibitor motif-containing (TMBIM) family. The TMBIM family is comprised of six anti-apoptotic proteins that suppress cell death by regulating endoplasmic reticulum Ca2+ homeostasis. It localizes to the lysosome and facilitates autophagosome-lysosome fusion through the LC3 interaction region (Hong et al. 2020).
  Example: LFG2 of Homo sapiens
  Protein: FAIM2 (Q9BWQ8) - Protein lifeguard 2 - Homo sapiens (Human) - 7 TMS - Cell membrane / Multi-pass membrane protein

1.A.14.4.1  Viral protein HWLF3 (342 aas; 7 TMSs)
  Example: HWLF3 of human cytomegalovirus, HHV-5 (Q03307) [Viruses]
  Substrates: cation
  Protein: US20 (Q03307) - Transmembrane protein HWLF3 - Human cytomegalovirus (strain Towne) (HHV-5) (Human herpesvirus 5) - 7 TMS - Membrane / Multi-pass membrane protein
  PMIDs: 8383226
  Pfam: PF01027

1.A.14.4.2  Viral membrane protein US14 of 286 aas and 7 TMSs.
  Example: US14 of Panine herpesvirus 2 (Chimpanzee cytomegalovirus) [Viruses]
  Protein: Q8QRU5 - Membrane protein US14 - Panine herpesvirus 2 (Chimpanzee cytomegalovirus) - 7 TMS

1.A.14.4.3  Viral US18 protein of 274 aas and 7 TMSs
  Example: US18 of Human cytomegalovirus (HHV-5) (Human herpesvirus 5) [Viruses]
  Protein: US18 (P69335) - Transmembrane protein HWLF5 - Human cytomegalovirus (strain Towne) (HHV-5) (Human herpesvirus 5) - 7 TMS - Membrane / Multi-pass membrane protein

1.A.14.4.4  Membrane protein US12A of 250 aas and 7 TMSs
  Example: US12A of Simian cytomegalovirus [Viruses]
  Protein: G8XTL8 - Membrane protein US12A - Simian cytomegalovirus (strain Colburn) - 7 TMS

1.A.14.4.5  Membrane protein US19 of 240 aas and 7 TMSs.
  Example: US19 of Human cytomegalovirus (HHV-5) (Human herpesvirus 5) [Viruses]
  Protein: V9LRX3 - Membrane protein US19 - Human cytomegalovirus (HHV-5) - 7 TMS

1.A.14.9.3  Prostaglandin E2 receptor EP4 subtype, PTGER4, of 488 aas with 7 TMSs. Receptor for prostaglandin E2 (PGE2). The activity of this receptor is mediated by G(s) proteins that stimulate adenylate cyclase. It has a relaxing effect on smooth muscle and may play a role in regulating renal hemodynamics, intestinal epithelial transport, adrenal aldosterone secretion, and uterine function. Deletion of the prostaglandin EP4 receptor in the kidney tubule of mature mice alters kidney water handling only in males (Esteva-Font et al. 2025).
  Example: PTGER4 of Homo sapiens
  Protein: P40835 - Brevinin-1Ea - Pelophylax lessonae (Pool frog) (Rana lessonae) - Secreted